MBTPS2: pathway-derived functional interactions
Reactome functional interaction network. Organism: Homo sapiens.

MBTPS2 acts on [activation, catalysis] SREBF1.
MBTPS2 acts on [activation] DKFZP434N1610.
MBTPS2 acts on [catalysis] ATF6, ATF6B, CREB3, CREB3L1, CREB3L2, CREB3L3, CREB3L4, SREBF2.
MBTPS2 is acted on by [expression control] GABPA.